Ganglioside GM2(NeuGc)(d18:0)
=============================

SwissLipids class SLM:000758551.
Synonyms: N-acetyl-beta-D-galactosaminyl-(1->4)-[alpha-N-glycoloylneuraminosyl-(2->3)]-beta-D-galactosyl-(1->4)-beta-D-glucosyl-(1<->1')-ceramide(d18:0)(1-)
Parent class: N-acetyl-beta-D-galactosaminyl-(1->4)-[alpha-N-glycoloylneuraminosyl-(2->3)]-beta-D-galactosyl-(1->4)-beta-D-glucosyl-(11')-ceramide(1-)
Formula: C50H87N3O27R
SMILES: [C@@]1(O[C@H]2[C@H]([C@H](O[C@H]([C@@H]2O)O[C@@H]3[C@H](O[C@@H](OC[C@@H]([C@@H](CCCCCCCCCCCCCCC)O)NC(=O)*)[C@@H]([C@H]3O)O)CO)CO)O[C@H]4[C@@H]([C@H]([C@@H](O)[C@H](O4)CO)O)NC(C)=O)(O[C@H]([C@H](NC(=O)CO)[C@H](C1)O)[C@@H]([C@H](O)CO)O)C([O-])=O
ChEBI: CHEBI:142038
Lipid structures in the class: 85